Reaction: 3-Oxooctadecanoyl-[acyl-carrier protein] + NADPH = NADP(+) + R-3-Hydroxyoctadecanoyl-acyl-carrierprotein-
Not balanced or not checked.

The same reaction in each source database:
- ModelSEED: NADPH + H+ + 3-Oxooctadecanoyl-[acyl-carrier protein] = NADP + R-3-Hydroxyoctadecanoyl-acyl-carrierprotein-

Names: 3-oxoacyl-[acyl-carrier-protein] reductase (n-C18:0); 3OAR180; 3-oxoacyl-[acyl-carrier-protein] reductase
EC numbers: 1.1.1.100 (3-oxoacyl-[acyl-carrier-protein] reductase)
Source identifiers: ModelSEED rxn07992
MetaNetX MNXR152668
